L-homocysteine biosynthesis in Synechocystis sp. (strain ATCC 27184 / PCC 6803 / Kazusa)

Class: Amino-acid biosynthesis

Sub-pathway: L-homocysteine from S-adenosyl-L-homocysteine
Step 1 of 1: Adenosylhomocysteinase, gene ahcY (sll1234), UniProt P74008, EC 3.13.2.1
  S-adenosyl-L-homocysteine + H2O = L-homocysteine + adenosine [RHEA:21708]
  Cofactors: NAD(+)
  Location: Cytoplasm
  Function: May play a key role in the regulation of the intracellular concentration of adenosylhomocysteine.
  Evidence for the pathway: by sequence model
